4-tert-butylphenyl salicylate
Homo sapiens, Comparative Toxicogenomics Database, MeSH C000618316

4-tert-butylphenyl salicylate results in increased activity of protein:
- NR1I3 (PMID 28927721)
